Regulon: STP2 regulon (part 5 of 6)
Species: Candida albicans SC5314
Database: YEASTRACT+
Systematic name: C1_13350W_A
Product: Stp2p
Targets: 6019 genes: 0 with DNA binding evidence, 6019 with expression evidence, 0 with both
Sign: positive means that the factor raises the gene's expression

VID21, VID27, VPS1, VPS13, VPS24, VPS28, VPS41, VPS51, VTC3, WBP1, WOR1, WOR3, WSC1, YBL053, YDJ1, YME1, YPT53, YVC1, ZCF15, ZCF2, ZCF23, ZCF39, ZCF4, ZCF8, ZDS1,
ZNC1, ZRT101, ZRT2, tA(AGC)2, tA(UGC)2, tC(GCA)1, tC(GCA)2, tD(GUC)4, tD(GUC)6, tD(GUC)7, tE(UUC)1, tE(UUC)2, tE(UUC)4, tE(UUC)5, tE(UUC)6, tF(GAA)1, tF(GAA)2, tF(GAA)4, tG(CCC)1, tG(GCC)1, tG(GCC)2, tG(GCC)3, tG(GCC)4, tG(GCC)6, tG(UCC)1,
tG(UCC)2, tH(GUG)1, tH(GUG)3, tI(AAU)2, tI(AAU)4, tI(AAU)5, tI(UAU)1, tK(UUU)1, tK(UUU)2, tK(UUU)3, tK(UUU)4, tL(AAG)1, tL(AAG)2, tL(CAA)1, tL(CAA)2, tL(CAA)3, tL(CAA)5, tL(CAA)6, tL(UAA)5, tM(CAU)1, tM(CAU)2, tN(GUU)1, tN(GUU)2, tN(GUU)3, tP(AGG)1,
tP(UGG)1, tP(UGG)2, tP(UGG)3, tP(UGG)4, tP(UGG)5, tQ(UUG)1, tQ(UUG)4, tQ(UUG)5, tR(CCG)1, tR(CCU)1, tR(UCU)1, tR(UCU)2, tR(UCU)4, tR(UCU)5, tS(AGA)1, tS(AGA)4, tS(CAG)1, tT(AGU)6, tT(UGU)1, tT(UGU)2, tV(AAC)1, tV(AAC)3, tV(AAC)4, tV(AAC)5, tV(AAC)6,
tV(UAC)1, tW(CCA)2, tY(GUA)1, tY(GUA)2

RNA-seq analysis - WT vs TF Deletion (indirect evidence; PMID 36224215). Strain SC5314. Condition: Overnight YPD precultures (30 °C, 180 rpm, normoxia) maintained under normoxic conditions, biofilm induced with RPMI at OD600 0.5 in six-well plates, non-adherent cells removed after 90 min, and adherent cells cultured for 48 h with shaking (180 rpm) at 37 °C. Transcription factor gene deletion. Genes positively regulated (242):
AAT21, ADH4, ALS2, ALS4, ARG11, ARO10, ATO7, AUR1, BUB2, BUD16, BUD22, ORC6, MNN43, ATG17, C1_03430W_A, C1_04470C_A, C1_04510W_A, C1_04710C_A, C1_05270C_A, C1_05720W_A, C1_05730W_A, C1_05740C_A, C1_05970W_A, C1_06430C_A, C1_06480C_A,
C1_07220W_A, C1_07260C_A, C1_07480C_A, C1_08760W_A, C1_08830C_A, C1_09300C_A, C1_09320C_A, C1_09330W_A, C1_09470C_A, C1_09560C_A, C1_10250C_A, C1_11080W_A, C1_11560C_A, C1_11740W_A, CWP419, C2_01060C_A, C2_01230W_A, C2_01540W_A, C2_02290C_A, C2_02520W_A, C2_02910W_A, C2_02920W_A, C2_03630W_A, C2_04090W_A, C2_04110W_A,
C2_04770W_A, C2_05300C_A, C2_05560W_A, PPX1, C2_06350C_A, C2_06410W_A, C2_06520C_A, C2_06530W_A, C2_06780C_A, C2_08100W_A, C2_08420W_A, C2_09500W_A, C2_10630W_A, ORC2, C2_10800W_A, C3_00310C_A, C3_02840W_A, C3_02850C_A, C3_03200C_A, C3_03570C_A, C3_04260W_A, C3_06110C_A, C3_06700C_A, C3_07280C_A, C3_07290W_A,
C3_07370W_A, C3_07670W_A, C3_07690C_A, C3_07800C_A, C4_00290C_A, C4_01500W_A, C4_01800W_A, C4_02040W_A, C4_02260C_A, C4_02720C_A, C4_02740W_A, C4_02850W_A, C4_03140C_A, C4_04560C_A, C4_05980C_A, C4_06220C_A, C4_06940C_A, C4_07040W_A, C5_01160C_A, C5_01560C_A, C5_02800C_A, C5_03490C_A, C5_03510C_A, C5_05150C_A, C5_05360C_A,
C6_00630W_A, C6_01400W_A, C6_01420C_A, C6_01890C_A, C6_02450W_A, C6_03550C_A, C6_03600C_A, C6_04450W_A, C7_00200W_A, C7_00330C_A, GDA100, C7_01010W_A, C7_01190W_A, C7_01210C_A, C7_01260W_A, C7_01430C_A, C7_01910C_A, C7_02460C_A, C7_03040W_A, C7_03310W_A, C7_03560W_A, CAN1, CAN2, CAR1, CDC20,
CDC34, CHT2, CIC1, CNT, CPP1, CR_00380W_A, CR_00670C_A, CR_01710W_A, CR_03080C_A, CR_03300C_A, CR_03540W_A, CR_04330W_A, CR_04370W_A, CR_04920W_A, CR_05860W_A, CR_06040W_A, CR_06140W_A, CR_06870C_A, CR_07740W_A, CR_08190W_A, CR_09740W_A, CR_10170C_A, CR_10180W_A, CR_10260W_A, CR_10500C_A,
CR_10630W_A, CR_10640W_A, DBP7, DCG1, DED1, DIP5, EAF6, ECM18, EHT1, ELA1, ERV1, FAL1, FAR1, FCY21, FKH2, GAP1, GAP2, GAP5, GAP6, GDH3, GLN1, GLY1, GNP1, GOR1, GPD2,
GPT1, GPX1, HEM15, HGT8, HIP1, IRS4, JEN1, KRE9, LEA1, LIP10, LYS1, MCM1, MEC3, MTG1, MUP1, NAD5, NOP13, NRG1, OFI1, OPT7, PGA62, PHO100, PIR32, PTH2, PTR22,
REI1, RHR2, RMS1, RNR22, RPA34, RPF1, RPL12, RPL13, RPL6, RPS15, RPS16A, RPS19A, RPS20, RPS26A, RPS27, RPS7A, RPS9B, SAM4, SAP10, SEC14, SIM1, SLD5, SMP2, SPB4, SPC34,
SPO22, STP2, STP4, TLO8, TPO2, TPO4, TRR1, TSA1, TSA1B, TYE7, UGA11, WOR2, ZCF1, ZCF11, ZCF19, tN(GUU)3, tV(AAC)1

RNA-seq analysis - WT vs TF Deletion (indirect evidence; PMID 36224215). Strain SC5314. Condition: Overnight YPD precultures (30 °C, 180 rpm, normoxia) maintained under normoxic conditions, biofilm induced with RPMI at OD600 0.5 in six-well plates, non-adherent cells removed after 90 min, and adherent cells cultured for 8 h with shaking (180 rpm) at 37 °C. Transcription factor gene deletion. Genes positively regulated (719):
ABZ1, ACH1, ADA2, AFT2, AHA1, ALG1, ALG11, ALG5, ALO1, ALP1, ARA1, ARO10, ARP4, ASE1, ASF1, ASK1, ATO6, ATO9, ATP6, ATP8, ATX1, BAT22, BEM1, BMT4, BNA4,
BUB3, BUD16, BUD2, BUD31, BUL4, C1_00530C_A, C1_00630W_A, C1_00810W_A, C1_00820W_A, C1_01130W_A, HOT1, C1_01540W_A, C1_01680C_A, C1_01710W_A, C1_01890C_A, C1_01930W_A, ATG5, C1_02370C_A, C1_02380C_A, C1_02390W_A, C1_02410C_A, C1_02850W_A, C1_02960C_A, C1_03170C_A, C1_03180W_A,
C1_03410W_A, C1_03840W_A, C1_03870C_A, C1_03990W_A, C1_04030W_A, C1_04200C_A, C1_04280C_A, C1_04470C_A, C1_04490W_A, C1_04560W_A, C1_04580C_A, C1_04590W_A, C1_04780C_A, C1_04960C_A, C1_05160C_A, C1_05200C_A, C1_05270C_A, C1_05740C_A, C1_06030C_A, NAA20, C1_07220W_A, C1_07400C_A, C1_07510W_A, C1_07690C_A, C1_07780W_A,
ECO1, C1_07840W_A, C1_08520C_A, C1_08630W_A, C1_08730W_A, C1_08770W_A, PPR13, C1_08920W_A, C1_09350W_A, C1_09620C_A, C1_09840C_A, C1_10230C_A, C1_10320W_A, C1_10340W_A, C1_10500W_A, C1_10540C_A, C1_10630C_A, C1_11410C_A, C1_11430W_A, YSF3, C1_11790W_A, C1_11860W_A, C1_12150C_A, C1_12280C_A, C1_12370W_A,
C1_12430W_A, C1_12470W_A, C1_12540W_A, C1_12630C_A, C1_12690C_A, C1_12760W_A, C1_12830C_A, C1_13010W_A, C1_13100W_A, C1_13130C_A, C1_13490C_A, C1_13790C_A, C1_14190C_A, C1_14550C_A, C2_00220C_A, C2_00490W_A, C2_00690W_A, C2_00740C_A, C2_00860C_A, C2_00870W_A, C2_00920W_A, RPN9, C2_01680C_A, C2_01900C_A, C2_01930C_A,
C2_02170W_A, C2_02270C_A, C2_02500W_A, C2_02570W_A, SDH8, C2_04000C_A, C2_04400W_A, C2_04730W_A, C2_04740C_A, C2_04750W_A, C2_05300C_A, C2_05580W_A, C2_05640W_A, C2_05770W_A, C2_06200C_A, C2_06440C_A, C2_06530W_A, C2_06560W_A, C2_06570C_A, SKY2, C2_06780C_A, C2_06800C_A, C2_07010W_A, C2_07030C_A, C2_07180W_A,
C2_07220W_A, C2_07640W_A, C2_07680W_A, C2_07800W_A, C2_07810W_A, C2_08540C_A, C2_08630C_A, C2_08660C_A, C2_08690C_A, C2_09040W_A, C2_09100C_A, C2_09180W_A, C2_09610W_A, C2_09830C_A, C2_09910C_A, C2_09980W_A, C2_10050W_A, C2_10170C_A, C2_10200W_A, C3_00610W_A, C3_00680C_A, C3_01020W_A, C3_01190C_A, C3_01800C_A, PMP3,
C3_02330C_A, C3_02390W_A, YSY6, C3_02710W_A, C3_02720W_A, C3_03270W_A, C3_03370C_A, C3_03440C_A, C3_03530W_A, C3_03820C_A, C3_04840C_A, C3_05120C_A, C3_05250C_A, C3_05290C_A, C3_05330C_A, RTK1, C3_05430W_A, C3_05440C_A, C3_05450C_A, C3_05510W_A, C3_05850W_A, C3_05950W_A, C3_06110C_A, C3_06240C_A, C3_06270C_A,
C3_06420C_A, C3_06540C_A, C3_06630W_A, C3_06670C_A, C3_06800C_A, C3_06810W_A, C3_07050W_A, C3_07140C_A, C3_07570C_A, C4_00050W_A, C4_00250W_A, C4_00410W_A, C4_00590C_A, C4_00660W_A, C4_00800W_A, C4_00810C_A, C4_00840W_A, C4_00940W_A, C4_01220C_A, C4_01280C_A, C4_01290W_A, C4_01300W_A, C4_01430C_A, C4_01560C_A, C4_01660W_A,
ATG11, C4_02460W_A, SLX4, C4_02740W_A, C4_02930W_A, C4_03080W_A, C4_03190W_A, AIF1, C4_03460C_A, C4_03600C_A, C4_03680C_A, C4_03770W_A, C4_03860C_A, C4_03880W_A, C4_03920W_A, C4_03930C_A, C4_04110W_A, C4_04130W_A, C4_04240C_A, C4_04280C_A, C4_04300C_A, C4_04440W_A, C4_05160C_A, PIS1, C4_05220C_A,
C4_05360C_A, C4_05400C_A, C4_05900C_A, C4_06450W_A, TCA17, CCJ1, C4_06650W_A, C4_06740C_A, C4_07010C_A, C4_07200C_A, C5_00160W_A, C5_00350C_A, C5_00380W_A, C5_00390C_A, C5_00400C_A, C5_00610C_A, C5_00780C_A, C5_00820W_A, C5_00840W_A, C5_01050C_A, C5_01560C_A, C5_01590W_A, C5_01730W_A, C5_02060W_A, C5_02390C_A,
BUD32, C5_02590C_A, C5_02640W_A, C5_02680W_A, C5_02740W_A, C5_02800C_A, C5_02810W_A, C5_02820C_A, C5_02980C_A, C5_02990W_A, C5_03110C_A, C5_03120W_A, C5_03170C_A, C5_03260C_A, C5_03290C_A, C5_03490C_A, C5_03560W_A, C5_03850W_A, C5_03870C_A, C5_03880C_A, CSU52, C5_03940C_A, C5_03960W_A, C5_03970W_A, C5_04310W_A,
C5_04360C_A, C5_04480C_A, C5_04530W_A, C5_04850W_A, C5_04860C_A, C5_04890C_A, C5_05150C_A, C5_05250C_A, C5_05440C_A, C6_00400C_A, C6_00560W_A, C6_00700C_A, C6_00770C_A, AEP1, C6_01220C_A, C6_01360W_A, C6_01400W_A, C6_01420C_A, C6_01480W_A, PMP1, C6_01560W_A, C6_01940W_A, C6_01960W_A, C6_02160W_A, C6_02200C_A,
C6_02280W_A, C6_02310W_A, C6_02470W_A, C6_02480W_A, C6_02490C_A, C6_02680W_A, C6_03300C_A, C6_03330C_A, PHO80, C6_03950C_A, C6_03960W_A, C6_03990C_A, C6_04100W_A, C6_04120C_A, C6_04240W_A, C7_00450C_A, C7_00810W_A, C7_00880C_A, C7_00910C_A, C7_01020C_A, MSC3, C7_01100C_A, C7_01230C_A, C7_01490W_A, COE2,
C7_01680C_A, NSL1, C7_01910C_A, C7_02290W_A, C7_02460C_A, C7_02540W_A, C7_02660C_A, C7_02670W_A, SAP190, C7_03310W_A, C7_03350C_A, C7_03380W_A, SDD3, C7_03730C_A, C7_03760W_A, C7_03800W_A, C7_03840W_A, C7_03880C_A, C7_04340C_A, CAC2, CAN2, CAN3, CAR1, CAR2, CAS1,
CAS5, CBF1, CBK1, CBP1, CCE1, CCN1, CDA2, CDC10, CDC11, CDC37, CDC45, CDC54, CDC6, CDG1, CEK2, CHA1, CIP1, CKS1, CMK1, CNT, COX17, COX2, COX3A, CPH2, CRZ1,
CR_00090C_A, CR_00270C_A, CR_00280C_A, CR_00310C_A, CR_00600C_A, NNF1, CR_01710W_A, FRK1, CR_02300C_A, CR_02390W_A, CR_02690W_A, CR_02800C_A, CR_02890C_A, ATG13, MRP21, CR_03130W_A, CR_03180W_A, CR_03190C_A, CR_03340C_A, CR_04650W_A, CR_04860C_A, CR_05160C_A, CR_05310W_A, CR_05360C_A, CR_05460W_A,
CR_05580C_A, CR_05960W_A, CR_06500C_A, CR_06510W_A, CR_06520C_A, ICE2, CR_06690C_A, CR_06920W_A, CR_07020W_A, CR_07190W_A, CR_07220C_A, SMB1, CR_07760W_A, CR_07920W_A, CR_08420W_A, CR_08650C_A, CR_08930C_A, CR_09070C_A, CR_09410W_A, CR_09440C_A, CR_09490W_A, CR_09750C_A, CR_09810W_A, GNP2, CR_10120C_A,
CR_10170C_A, CR_10180W_A, CR_10190C_A, CR_10390W_A, CSM3, CSP2, CSR1, CTA1, CTA9, CTF5, CTP1, DAD1, DAO2, DEF1, DES1, DIP5, DNA2, DPP1, DYN1, ECM25, ERG2, ERG251, ERG3, ESC4, EXO1,
FBA1, FCY24, FET34, FGR39, FGR41, FKH2, FTH2, GAC2, GAP1, GAP2, GAP5, GAP6, GCR3, GCV2, GDE1, GDH2, GDS1, GIN1, GIT3, GLY1, GNP1, GNP3, GOR1, GPI1, GPI2,
GPM2, GPR1, GPX2, GSG1, GTR1, GUK1, GYP7, GZF3, HAC1, HAP2, HAP3, HAP43, HAP5, HCH1, HGC1, HHF22, HIP1, HMS1, HSL1, HSP21, HST2, HTB1, HUT1, HYS2, IDH2,
IFM1, IMG2, INO2, IPK1, IPL1, IRE1, ISA2, JAB1, JEM1, JEN1, KCH1, KIP1, KIP2, LAB5, LAC1, LAG1, LAP3, LPI9, LTE1, LYP1, LYS1, MAD2, MAF1, MCD1, MCD4,
MCU1, MDJ1, MEA1, MED11, MED14, MED21, MED7, MED8, MFG1, MHP1, MIT1, MNL1, MNN13, MNN14, MNT3, MPH1, C5_01700W_A, MRP17, MRP7, MRPL40, MRPL8, MRS2, MSF1, MSN5, MTM1,
MUP1, MYO1, NAT4, NCP1, NOT4, NRG1, NRM1, NUP49, NUP84, OCA1, OFD1, OPI1, OPT3, OPT4, OPT7, OYE23, PAM17, PAN6, PCL1, PCL5, PDS5, PDX1, PEA2, PEP1, PEP12,
PET100, PFK1, PFK26, PGA13, PGA4, PHO81, PHO88, POL32, POL5, PR26, PRE10, PRE5, PRO3, PRR2, PSF3, PSP1, PTC8, PTR22, PUF3, PUT1, PUT2, PUT4, RAD53, RAD9, RAP1,
RFC3, RCY1, RDN58, REG1, RFC2, RFC5, RGD3, RGT1, RIC1, RIM8, RIM9, RMS1, RNR22, RPB11, RPB4, RPB7, RPN3, RPN5, RPR2, RPS15, RPS16A, RPS20, RPS27, RPS7A, RRNL,
RRNS, RTA4, RVS162, SAM4, SCR1, SDS24, SEF1, SEF2, SEN1, SGE1, SGO1, SHA3, SLP2, SMF12, SMI1B, SMP2, SMP3, SNO1, SNR52, SOD3, SOD5, SOL1, SPC19, SPC3, SPT10,
SRD1, SRR1, STB3, STI1, STP2, SUR2, SWC4, SWD3, SWI4, SWI6, SYN8, TEP1, TGL99, TIP41, TLO11, TLO8, TOP1, TOS4, TPD3, TPM2, TRM12, TUB2, TUB4, TUP1, UBC15,
UBP6, USO1, USO5, USO6, VPS20, VPS51, XKS1, YAF9, YAK1, YRB1, YSA1, YTH1, ZCF3, ZCF8, ZRT2, ZSF1, tR(CCU)1, tR(UCU)4, tS(CGA)1

RNA-seq analysis - WT vs TF Deletion (indirect evidence; PMID 36224215). Strain SC5314. Condition: Overnight YPD precultures (30 °C, 180 rpm, normoxia) maintained under normoxic conditions, biofilm induced with RPMI at OD600 0.5 in six-well plates, non-adherent cells removed after 90 min, and adherent cells cultured for 24 h with shaking (180 rpm) at 37 °C. Transcription factor gene deletion. Genes negatively regulated (285):
ALS9, AMN1, AOX1, APL5, ARL3, ARP1, ATO10, BMT1, C1_00320W_A, C1_00790W_A, C1_00810W_A, C1_01930W_A, C1_02020W_A, C1_02370C_A, C1_02440C_A, C1_02470W_A, C1_02800W_A, C1_03170C_A, C1_03840W_A, C1_03870C_A, C1_04350C_A, C1_04580C_A, C1_04780C_A, C1_04930C_A, C1_05320C_A,
C1_05610W_A, C1_05740C_A, C1_05890W_A, C1_06120C_A, C1_06500W_A, C1_06720C_A, C1_07480C_A, C1_07780W_A, C1_07920W_A, C1_08040W_A, C1_08770W_A, C1_08830C_A, C1_09620C_A, C1_10080W_A, C1_10090C_A, C1_10500W_A, C1_10540C_A, C1_10630C_A, C1_11430W_A, C1_11920W_A, C1_11970C_A, C1_12000C_A, C1_12090C_A, C1_12180C_A, C1_12540W_A,
C1_12630C_A, C1_12660W_A, C1_12690C_A, C1_13600W_A, C1_14020W_A, C2_00290W_A, C2_00550W_A, C2_00560W_A, ENT2, C2_01820C_A, C2_02230C_A, C2_02260W_A, SMX2, C2_03890W_A, C2_03970W_A, C2_04520C_A, C2_05390C_A, C2_05490W_A, C2_05860C_A, C2_07010W_A, C2_07910C_A, C2_07980W_A, C2_08540C_A, C2_08990C_A, C2_09000C_A,
C2_09480W_A, C2_09540W_A, C2_09620W_A, C2_09820W_A, C2_09910C_A, C2_09930W_A, C3_00210C_A, C3_00510W_A, C3_00590W_A, C3_00790W_A, EIS1, C3_00890C_A, C3_01210C_A, C3_01260C_A, C3_01900C_A, PMP3, C3_01970C_A, C3_02340W_A, C3_02360C_A, C3_03430C_A, C3_03760W_A, C3_04170W_A, C3_04420W_A, C3_04440C_A, C3_04700W_A,
C3_05290C_A, C3_05330C_A, C3_05510W_A, C3_05990C_A, C3_06040W_A, C3_06530W_A, C3_06600C_A, C3_06640W_A, C3_06670C_A, C3_06690C_A, C3_07050W_A, C3_07140C_A, C3_07330W_A, C3_07450C_A, C3_07770C_A, C4_00590C_A, C4_01310W_A, C4_01430C_A, C4_01470W_A, C4_02190C_A, C4_02210W_A, C4_02450W_A, C4_03160C_A, C4_03530W_A, C4_03870C_A,
C4_05360C_A, C4_05580C_A, C4_05640C_A, C4_05890W_A, C4_07160W_A, C5_00120W_A, C5_00610C_A, C5_01040W_A, C5_01300C_A, C5_01590W_A, C5_01980C_A, C5_02520W_A, C5_02580W_A, C5_02990W_A, C5_03810C_A, C5_03970W_A, C5_04940W_A, C5_05040W_A, PSY4, C6_00400C_A, C6_00680C_A, C6_00710W_A, C6_00730W_A, C6_00770C_A, C6_01080C_A,
C6_01480W_A, GBU1, C6_02030C_A, C6_02140W_A, C6_02190C_A, C6_02200C_A, C6_02560W_A, C6_02680W_A, C6_02760W_A, C6_02950C_A, C6_03470W_A, CCZ1, C7_00590W_A, C7_00680W_A, C7_00880C_A, C7_01050W_A, C7_01160C_A, C7_01400C_A, SPC72, C7_02220C_A, C7_02310C_A, C7_02660C_A, C7_03460W_A, C7_03470W_A, CDC37,
CHS5, CHS6, CHT1, CLC1, COG4, CR_00010C_A, CR_00530W_A, CR_00690C_A, CR_00870C_A, CR_01070W_A, CR_01560W_A, CR_01810C_A, CR_02680W_A, CR_02880W_A, CR_02960W_A, CR_04020C_A, CR_04400W_A, CR_04410W_A, CR_05880W_A, CR_06920W_A, CR_07140C_A, CR_07170W_A, CR_07220C_A, CR_07470W_A, CR_07760W_A,
CR_08450C_A, CR_09150W_A, CR_09230C_A, CR_09330C_A, CR_10020C_A, CR_10280W_A, PPP1, CTA1, CTA26, CTF18, CTF5, DAL4, DAL52, DOS2, ERG8, FAA2-1, FGR47, FMO1, FUR4, GAL4, GOA1, HPC2, IFF8, IFI3, IML1,
IST1, JEM1, LEU4, LHS1, LIP8, MED10, MED21, MET14, MODF, MRE11, NAM2, NIF3, OSH3, PDI1, PGA17, PGA43, PGA46, PIKALPHA, PNC1, POS5, RAM1, RBR2, RBR3, RCN1, RCY1,
REX3, RFG1, RIM13, RME1, RMP1, RPB4, RPT4, RVS162, SEC8, SNG4, STE13, STE2, SWD2, THI6, TIP20, TNA1, TPM2, TRY5, USO1, USO6, VMA10, VMA22, VPH2, VPS11, VPS16,
VPS22, VPS35, YKE2, YSA1, ZCF11, ZCF14, ZCF22, ZCF25, ZCF26, ZFU2

RNA-seq analysis - WT vs TF Deletion (indirect evidence; PMID 40846842). Strain SC5314. Condition: Grown overnight in YPD (2% peptone, 1% yeast extract, 2% glucose) at 30 °C, washed, resuspended at OD600 0.2 in YNB + 1% CAA (1.7% yeast nitrogen base without amino acids, 0.5% ammonium sulfate, 1% Casamino Acids) at 30 °C, pH 4.5, with agitation on a rotary shaker and cultured to log phase. Transcription factor gene deletion. Genes negatively regulated (2429):
AAF1, AAH1, AAP1, ABC1, ABD1, ABP140, ACO2, ACS1, ADA2, ADAEC, ADE6, ADH2, ADK1, AGT1, AGA1, AHP1, ALA1, ALG11, ALK2, ALK6, ALK8, ALR1, ALS1, ALS2, ALS4,
ALS5, ALS7, ALS9, AMO1, AMO2, ANB1, ANP1, APE3, APN2, APR1, APT1, AQY1, ARC1, ARD, ARG1, ARG11, ARG2, ARG3, ARG5,6, ARG8, ARO1, ARO2, ARO3, ARO4, ARO8,
ARP1, ARP4, ARX1, ASC1, ASG1, ASH1, ASH2, ASM3, ASN1, ATF1, ATG1, ATM1, ATO1, ATO10, ATO6, ATS1, AUR1, AUT7, AVT1, AVT4, AXL1, BAS1, BAT21, BAT22, BDF1,
BIO2, BIO32, BMS1, BMT4, BMT6, BOI2, BRE1, BRF1, BRG1, BRN1, BTS1, BUD16, BUD21, BUD22, BUD23, BUD31, BUL1, BUR2, C1_00020C_A, C1_00030C_A, C1_00100C_A, C1_00160C_A, C1_00200C_A, C1_00370W_A, NAA25,
C1_00520W_A, C1_00540C_A, C1_00760W_A, ORC6, C1_01090C_A, C1_01150C_A, C1_01160C_A, C1_01180C_A, C1_01360C_A, HOT1, C1_01470W_A, C1_01510W_A, C1_01530C_A, C1_01750W_A, NRI2, C1_01820C_A, C1_01910W_A, C1_01950C_A, C1_02020W_A, C1_02030C_A, C1_02090C_A, C1_02330C_A, C1_02450C_A, MNN43, C1_02770W_A,
C1_02850W_A, C1_02900C_A, C1_02960C_A, C1_02970W_A, C1_03040W_A, C1_03050W_A, C1_03240W_A, C1_03260W_A, C1_03370W_A, C1_03410W_A, C1_03460C_A, C1_03620C_A, C1_03790C_A, C1_03830C_A, C1_03840W_A, C1_03870C_A, C1_03910C_A, C1_04040C_A, C1_04120C_A, C1_04180W_A, C1_04350C_A, C1_04470C_A, C1_04510W_A, C1_04530C_A, C1_04710C_A,
C1_04720W_A, C1_04790W_A, C1_04800C_A, C1_04840C_A, C1_04850C_A, C1_04930C_A, C1_04940C_A, C1_05010C_A, C1_05120W_A, C1_05210C_A, C1_05220C_A, C1_05230W_A, C1_05330C_A, C1_05360C_A, C1_05380C_A, C1_05520W_A, C1_05540C_A, C1_05630C_A, C1_05650W_A, C1_05660C_A, C1_05690C_A, C1_05720W_A, C1_05730W_A, C1_05890W_A, C1_05930C_A,
C1_05990C_A, C1_06000W_A, SKY1, C1_06220C_A, C1_06300W_A, C1_06310W_A, C1_06350W_A, C1_06380C_A, C1_06430C_A, C1_06440C_A, C1_06470W_A, C1_06530C_A, C1_06540C_A, C1_06620C_A, C1_06640C_A, NAA20, C1_06660W_A, C1_06750W_A, C1_06760C_A, C1_06770W_A, C1_06800W_A, C1_06820W_A, C1_06830W_A, C1_06840C_A, C1_06860W_A,
C1_06870C_A, C1_06890C_A, C1_07010W_A, C1_07050C_A, C1_07090C_A, C1_07130C_A, C1_07150W_A, C1_07280C_A, C1_07510W_A, C1_07570C_A, C1_07660W_A, C1_07790C_A, C1_07950C_A, C1_07960W_A, C1_08110W_A, C1_08240C_A, C1_08440C_A, C1_08630W_A, PRP11, C1_08710W_A, C1_08820C_A, C1_08830C_A, C1_08840W_A, C1_08890C_A, C1_08900W_A,
C1_08960W_A, C1_08970W_A, C1_09040C_A, MNN47, C1_09300C_A, C1_09310C_A, C1_09320C_A, C1_09330W_A, C1_09350W_A, C1_09390W_A, C1_09430W_A, C1_09470C_A, C1_09500W_A, C1_09540W_A, C1_09550W_A, C1_09610W_A, C1_09700W_A, C1_09710C_A, C1_09790C_A, C1_09810W_A, C1_09820C_A, C1_09840C_A, C1_09910C_A, C1_10060C_A, C1_10080W_A,
C1_10110W_A, C1_10170W_A, C1_10200C_A, C1_10250C_A, C1_10330C_A, C1_10340W_A, C1_10350C_A, C1_10420C_A, C1_10570C_A, C1_10580C_A, C1_10590W_A, C1_10620W_A, C1_10880W_A, C1_10910C_A, C1_10920W_A, C1_10950C_A, C1_10970W_A, C1_11000C_A, C1_11050W_A, C1_11080W_A, C1_11110C_A, C1_11160C_A, C1_11300C_A, C1_11370C_A, C1_11410C_A,
C1_11430W_A, C1_11560C_A, C1_11570W_A, C1_11740W_A, C1_11780W_A, C1_11790W_A, C1_11880W_A, C1_11900C_A, C1_11910W_A, CWP419, C1_12040W_A, C1_12090C_A, C1_12110C_A, C1_12350W_A, C1_12370W_A, C1_12440W_A, C1_12480W_A, C1_12570C_A, C1_12630C_A, C1_12670C_A, C1_12680W_A, C1_12720C_A, C1_12750C_A, C1_12760W_A, C1_12800W_A,
C1_12820C_A, C1_12910W_A, C1_12930C_A, C1_12940C_A, C1_12950W_A, C1_12980W_A, C1_12990W_A, C1_13000W_A, C1_13030C_A, C1_13040C_A, C1_13240W_A, C1_13250W_A, CGA1, C1_13330C_A, C1_13370W_A, C1_13380W_A, C1_13390W_A, C1_13560W_A, C1_13720W_A, C1_13750C_A, C1_13810W_A, C1_13820C_A, C1_14020W_A, C1_14050C_A, C1_14080W_A,
C1_14160W_A, C1_14180W_A, C1_14270W_A, C1_14320C_A, C1_14330W_A, AEP3, LSM5, C1_14480W_A, C1_14520W_A, C1_14580C_A, C2_00090W_A, C2_00110W_A, HMA1, C2_00180C_A, C2_00280C_A, C2_00310W_A, C2_00320W_A, C2_00350W_A, C2_00390C_A, C2_00410C_A, C2_00550W_A, RSC58, C2_00620C_A, C2_00630C_A, C2_00650W_A,
C2_00690W_A, C2_00790C_A, C2_00810C_A, C2_00820W_A, RSC4, C2_00840W_A, C2_00860C_A, C2_00870W_A, C2_00890W_A, C2_01040W_A, C2_01050W_A, C2_01060C_A, C2_01070W_A, C2_01160W_A, C2_01220W_A, C2_01240C_A, NRI1, C2_01450C_A, C2_01490C_A, C2_01500W_A, C2_01510C_A, C2_01540W_A, C2_01570W_A, C2_01650W_A, C2_01750C_A,
C2_01800W_A, C2_01820C_A, C2_01910W_A, C2_02080W_A, C2_02110C_A, C2_02120W_A, C2_02130C_A, C2_02140C_A, C2_02150C_A, C2_02170W_A, ZRT3, C2_02220C_A, C2_02230C_A, C2_02360C_A, C2_02530W_A, C2_02540W_A, C2_02570W_A, C2_02630W_A, C2_02710C_A, C2_02750C_A, MUD2, C2_02820C_A, C2_02840C_A, ERI1, C2_02910W_A,
C2_02920W_A, C2_02930C_A, C2_02960C_A, C2_03000C_A, C2_03130W_A, C2_03360W_A, C2_03420C_A, C2_03550C_A, C2_03580W_A, MNN42, C2_03700W_A, MNN41, C2_03830W_A, SMX2, C2_04080W_A, C2_04120C_A, C2_04130W_A, TIF33, C2_04400W_A, C2_04520C_A, C2_04570W_A, C2_04700C_A, C2_04730W_A, C2_04820W_A, C2_04830W_A,
C2_05020W_A, C2_05050C_A, C2_05080C_A, C2_05160C_A, C2_05220C_A, C2_05270W_A, C2_05310C_A, C2_05330C_A, C2_05380W_A, C2_05410W_A, C2_05420C_A, C2_05480C_A, C2_05490W_A, C2_05520W_A, C2_05530C_A, SNP1, C2_05580W_A, C2_05600W_A, C2_05640W_A, C2_05670C_A, C2_05710C_A, C2_05750W_A, C2_05770W_A, C2_05810W_A, C2_05820W_A,
C2_05830C_A, C2_05840W_A, C2_05860C_A, C2_05870W_A, C2_05900W_A, C2_05960C_A, C2_05980C_A, C2_06080C_A, C2_06120C_A, C2_06260W_A, C2_06270W_A, C2_06400C_A, C2_06410W_A, C2_06480W_A, C2_06520C_A, C2_06530W_A, C2_06610C_A, C2_06630C_A, C2_06650C_A, C2_06660W_A, C2_06850W_A, C2_06920C_A, C2_06930C_A, C2_07000W_A, C2_07020C_A,
C2_07040W_A, HSH49, SNF12, C2_07110C_A, C2_07240C_A, C2_07250C_A, C2_07270W_A, C2_07280W_A, C2_07290W_A, C2_07360W_A, C2_07370W_A, C2_07410W_A, NAM8, C2_07580W_A, C2_07760W_A, C2_07800W_A, C2_07860W_A, C2_07870C_A, C2_07910C_A, C2_07920W_A, C2_08090W_A, C2_08180C_A, C2_08200W_A, C2_08260W_A, C2_08320C_A,
C2_08340C_A, C2_08520C_A, C2_08530C_A, C2_08580W_A, C2_08840W_A, C2_08900W_A, C2_09000C_A, C2_09100C_A, C2_09160W_A, C2_09180W_A, C2_09310C_A, PPR11, RHA1, C2_09500W_A, C2_09540W_A, C2_09550C_A, C2_09570C_A, C2_09600C_A, C2_09630C_A, C2_09660W_A, C2_09800C_A, C2_09870W_A, C2_09880C_A, C2_09920W_A, C2_09970C_A,
PPR7, ECS1, MET32, C2_10460C_A, MIG2, C2_10630W_A, C2_10650W_A, C2_10680W_A, C2_10730W_A, C2_10740C_A, ORC2, C2_10790C_A, C2_10800W_A, C2_10810W_A, C2_10820C_A, C2_10830W_A, C2_10870W_A, C3_00010C_A, C3_00050C_A, C3_00100W_A, C3_00160C_A, C3_00190W_A, C3_00270C_A, C3_00300W_A, C3_00310C_A,
C3_00340W_A, C3_00360W_A, C3_00390W_A, C3_00410C_A, C3_00420W_A, C3_00500C_A, C3_00510W_A, C3_00530C_A, C3_00570C_A, C3_00590W_A, C3_00660W_A, C3_00840C_A, C3_00910W_A, C3_00950C_A, MNE1, C3_01150C_A, C3_01180C_A, C3_01280W_A, C3_01310W_A, C3_01340W_A, C3_01430W_A, C3_01440C_A, C3_01520C_A, C3_01540W_A, C3_01560W_A,
C3_01620W_A, SCM3, C3_01780C_A, C3_01850W_A, C3_01900C_A, C3_02020W_A, C3_02040C_A, C3_02060W_A, C3_02070C_A, C3_02080W_A, C3_02180C_A, C3_02200W_A, C3_02340W_A, C3_02350W_A, C3_02360C_A, C3_02390W_A, C3_02630C_A, C3_02660W_A, C3_02670W_A, C3_02750W_A, C3_02760C_A, C3_02840W_A, C3_02850C_A, C3_02910W_A, C3_02980C_A,
C3_03070W_A, C3_03110W_A, C3_03210W_A, C3_03260W_A, MSL5, C3_03310C_A, C3_03330C_A, C3_03370C_A, C3_03460C_A, C3_03670W_A, C3_03690W_A, C3_03740W_A, C3_03830W_A, C3_03840C_A, C3_03860W_A, C3_03920W_A, C3_03980C_A, C3_04040W_A, C3_04120C_A, C3_04150W_A, C3_04190W_A, C3_04210W_A, C3_04230W_A, C3_04350C_A, C3_04370C_A,
SNU13, C3_04510W_A, C3_04750W_A, C3_05060W_A, C3_05140C_A, C3_05160C_A, C3_05320W_A, C3_05460W_A, C3_05540C_A, C3_05640W_A, C3_05750C_A, C3_05800W_A, C3_05840W_A, C3_05860C_A, C3_05900W_A, C3_05950W_A, C3_06040W_A, C3_06110C_A, C3_06140W_A, C3_06150W_A, C3_06160C_A, C3_06170C_A, C3_06260C_A, C3_06350W_A, C3_06370C_A,
C3_06390W_A, C3_06420C_A, C3_06440W_A, C3_06530W_A, C3_06600C_A, C3_06760W_A, C3_06830C_A, C3_06920W_A, C3_06950W_A, C3_07070C_A, C3_07240W_A, C3_07280C_A, C3_07290W_A, C3_07370W_A, C3_07400W_A, C3_07420W_A, PRP19, C3_07540C_A, C3_07550C_A, C3_07580W_A, C3_07590W_A, C3_07600W_A, C3_07630C_A, C3_07650C_A, RAD4,
C3_07670W_A, C3_07690C_A, C3_07700W_A, C3_07760C_A, C3_07800C_A, C3_07820W_A, C3_07900C_A, C3_07920W_A, C4_00030C_A, C4_00080C_A, C4_00100C_A, C4_00230W_A, C4_00380W_A, C4_00390W_A, C4_00460C_A, C4_00490W_A, C4_00530C_A, C4_00580W_A, C4_00690C_A, C4_00700C_A, C4_00740W_A, C4_00750C_A, C4_00810C_A, C4_00850C_A, C4_00880W_A,
C4_00940W_A, SMF11, C4_01090C_A, C4_01230C_A, C4_01280C_A, C4_01340W_A, C4_01500W_A, C4_01560C_A, C4_01580C_A, C4_01590C_A, C4_01600C_A, C4_01610C_A, C4_01620C_A, C4_01630C_A, C4_01640C_A, C4_01650C_A, C4_01730C_A, C4_01780C_A, C4_01820C_A, C4_01930C_A, C4_02080W_A, C4_02090C_A, C4_02170C_A, C4_02190C_A, C4_02200C_A,
C4_02210W_A, HQD2, C4_02260C_A, C4_02340W_A, C4_02430W_A, C4_02580W_A, SLX4, C4_02650C_A, C4_02660W_A, C4_02680C_A, C4_02720C_A, C4_02740W_A, C4_02820W_A, C4_02850W_A, C4_02880C_A, C4_03000C_A, C4_03040W_A, C4_03050C_A, C4_03140C_A, C4_03150W_A, C4_03160C_A, C4_03170W_A, C4_03230C_A, C4_03310C_A, C4_03490C_A,
C4_03530W_A, C4_03710C_A, C4_03730C_A, C4_03740W_A, C4_03830W_A, C4_03850W_A, C4_03950C_A, C4_03960W_A, C4_04110W_A, C4_04190C_A, C4_04200C_A, C4_04230W_A, C4_04270W_A, C4_04390W_A, C4_04400C_A, C4_04490C_A, C4_04500C_A, C4_04520W_A, C4_04560C_A, C4_04620C_A, C4_04630C_A, C4_04650W_A, C4_04810C_A, C4_04920W_A, C4_04930C_A,
C4_04950W_A, C4_04990C_A, C4_05000W_A, C4_05010W_A, HUB1, C4_05180C_A, C4_05230C_A, C4_05260W_A, C4_05330C_A, C4_05400C_A, C4_05440C_A, C4_05580C_A, C4_05620C_A, C4_05630W_A, C4_05640C_A, C4_05650W_A, C4_05730W_A, C4_05810W_A, C4_05860W_A, C4_05870C_A, C4_05900C_A, C4_05970W_A, C4_05980C_A, C4_06040W_A, MZT1,
C4_06090C_A, C4_06170C_A, C4_06180C_A, C4_06210C_A, C4_06290W_A, C4_06360C_A, C4_06370C_A, SYF1, C4_06420W_A, C4_06450W_A, C4_06470W_A, C4_06620C_A, C4_06660W_A, C4_06670W_A, C4_06680C_A, C4_06710W_A, C4_06790W_A, RVB1, C4_06840W_A, C4_06850C_A, C4_06940C_A, C4_06950W_A, C4_06960W_A, C4_07060W_A, BRR2,
C4_07130W_A, C4_07140W_A, C4_07150W_A, C4_07160W_A, C4_07170C_A, C4_07240W_A, C5_00030W_A, C5_00040C_A, C5_00050W_A, C5_00060C_A, C5_00080C_A, C5_00120W_A, C5_00130C_A, C5_00140C_A, C5_00150C_A, C5_00160W_A, C5_00250C_A, C5_00260W_A, C5_00280C_A, C5_00310C_A, C5_00320W_A, C5_00350C_A, C5_00380W_A, DNF2, C5_00600C_A,
C5_00620W_A, C5_00780C_A, C5_00790C_A, C5_00800C_A, C5_00820W_A, C5_00840W_A, C5_00850C_A, C5_00920W_A, SET5, C5_01000C_A, C5_01020C_A, C5_01040W_A, C5_01050C_A, C5_01090C_A, C5_01110W_A, C5_01150C_A, C5_01160C_A, C5_01170W_A, C5_01190W_A, C5_01200W_A, C5_01220W_A, C5_01260W_A, C5_01300C_A, C5_01310W_A, C5_01420W_A,
C5_01430C_A, C5_01470C_A, C5_01540W_A, C5_01550C_A, C5_01560C_A, C5_01610W_A, C5_01710C_A, C5_01730W_A, C5_01870W_A, C5_01890W_A, C5_01900C_A, C5_01930W_A, RIB2, C5_01960C_A, C5_02010C_A, C5_02020C_A, C5_02060W_A, C5_02070C_A, C5_02110W_A, C5_02130W_A, C5_02140C_A, C5_02200W_A, C5_02210W_A, C5_02280C_A, C5_02310C_A,
C5_02320C_A, C5_02330W_A, C5_02350C_A, C5_02400W_A, C5_02410C_A, BUD32, C5_02480W_A, C5_02500C_A, C5_02590C_A, C5_02620C_A, C5_02660C_A, C5_02730C_A, C5_02740W_A, C5_02780W_A, C5_02810W_A, C5_02820C_A, C5_02850W_A, C5_02980C_A, C5_02990W_A, C5_03000C_A, SNU66, C5_03030W_A, C5_03040W_A, RUT1, C5_03110C_A,
C5_03260C_A, C5_03290C_A, C5_03370C_A, LSM7, C5_03410C_A, C5_03440W_A, C5_03450W_A, C5_03460C_A, C5_03470C_A, C5_03480C_A, C5_03510C_A, C5_03530C_A, C5_03550W_A, C5_03560W_A, C5_03630C_A, C5_03640W_A, C5_03670C_A, C5_03690W_A, C5_03700C_A, C5_03710C_A, C5_03730W_A, C5_03740W_A, C5_03800W_A, C5_03830C_A, C5_03840W_A,
C5_03850W_A, CSU52, C5_03920C_A, C5_03940C_A, C5_03970W_A, C5_04010C_A, C5_04030W_A, CWC25, C5_04120C_A, C5_04150C_A, C5_04290C_A, C5_04330W_A, C5_04340W_A, C5_04350C_A, C5_04480C_A, CSU57, C5_04610W_A, SPT4, C5_04710W_A, C5_04770W_A, C5_04790C_A, C5_04840C_A, C5_04850W_A, C5_04860C_A, C5_04900C_A,
C5_04910W_A, C5_04980W_A, C5_04990W_A, C5_05000C_A, C5_05010W_A, C5_05130C_A, C5_05140W_A, C5_05150C_A, C5_05200C_A, C5_05250C_A, C5_05270C_A, C5_05340W_A, C5_05350W_A, C5_05460C_A, C5_05510C_A, C6_00080C_A, C6_00090W_A, RHT1, C6_00120W_A, C6_00170C_A, C6_00190W_A, NUO3, C6_00250W_A, C6_00260W_A, C6_00290W_A,
C6_00380C_A, C6_00400C_A, C6_00500C_A, C6_00520W_A, SME1, C6_00550W_A, C6_00560W_A, C6_00630W_A, C6_00640C_A, C6_00660C_A, C6_00680C_A, C6_00690W_A, C6_00940C_A, AEP1, C6_01020W_A, C6_01040C_A, C6_01050W_A, C6_01080C_A, C6_01130W_A, C6_01200W_A, C6_01210W_A, C6_01330C_A, C6_01340C_A, C6_01350W_A, C6_01380C_A,
C6_01420C_A, C6_01450C_A, C6_01480W_A, C6_01520W_A, C6_01550C_A, C6_01560W_A, C6_01590W_A, GBU1, C6_01850W_A, C6_01870C_A, C6_01890C_A, C6_01920C_A, C6_01950C_A, C6_01980C_A, C6_02150C_A, C6_02230W_A, C6_02250W_A, C6_02280W_A, C6_02290C_A, C6_02300C_A, C6_02350C_A, C6_02370C_A, C6_02380W_A, C6_02390W_A, C6_02400W_A,
C6_02420W_A, C6_02430W_A, C6_02450W_A, C6_02470W_A, C6_02480W_A, C6_02490C_A, C6_02540C_A, C6_02640C_A, C6_02650C_A, C6_02660C_A, C6_02690C_A, C6_02740W_A, C6_02760W_A, C6_02800W_A, C6_02810C_A, C6_02900C_A, C6_02940C_A, C6_02950C_A, C6_02960W_A, C6_02970C_A, C6_03110C_A, C6_03130W_A, C6_03180C_A, EMF1, C6_03210C_A,
C6_03220W_A, C6_03280W_A, C6_03290W_A, C6_03310W_A, C6_03320W_A, C6_03330C_A, C6_03360C_A, C6_03380W_A, C6_03390W_A, C6_03440W_A, C6_03460W_A, C6_03530C_A, C6_03540W_A, C6_03550C_A, C6_03570W_A, C6_03590C_A, C6_03600C_A, C6_03620C_A, C6_03800C_A, PHO80, C6_03820C_A, C6_03880W_A, C6_03910C_A, C6_04060W_A, C6_04080W_A,
C6_04180W_A, C6_04190C_A, C6_04230W_A, C6_04240W_A, C6_04250W_A, C6_04260C_A, C6_04280W_A, C6_04300W_A, C6_04320C_A, C6_04370W_A, C6_04420W_A, C6_04440C_A, C6_04450W_A, C6_04480C_A, C6_04510C_A, C6_04530C_A, C6_04560W_A, C6_04650W_A, C7_00040C_A, C7_00150W_A, C7_00160C_A, C7_00200W_A, C7_00210C_A, C7_00220W_A, C7_00240W_A,
C7_00270W_A, C7_00330C_A, C7_00450C_A, C7_00490C_A, C7_00500W_A, C7_00680W_A, C7_00770W_A, C7_00780W_A, C7_00810W_A, C7_00840C_A, C7_00850W_A, C7_01000C_A, C7_01010W_A, C7_01030C_A, C7_01170C_A, MDM12, C7_01190W_A, C7_01210C_A, C7_01260W_A, C7_01270C_A, FMP28, QCE1, C7_01390W_A, C7_01400C_A, C7_01430C_A,
C7_01490W_A, C7_01570C_A, C7_01650W_A, C7_01660C_A, C7_01670W_A, C7_01680C_A, C7_01880C_A, C7_01910C_A, C7_01950W_A, C7_01990C_A, C7_02010C_A, C7_02080W_A, C7_02090C_A, C7_02100W_A, C7_02110W_A, C7_02120C_A, C7_02140W_A, C7_02160W_A, C7_02340C_A, C7_02360W_A, C7_02460C_A, C7_02550C_A, C7_02600C_A, C7_02610C_A, C7_02660C_A,
C7_02930C_A, C7_03140W_A, C7_03210W_A, C7_03230C_A, C7_03310W_A, C7_03400C_A, C7_03500W_A, C7_03550C_A, C7_03560W_A, C7_03590C_A, C7_03660C_A, C7_03730C_A, C7_03840W_A, C7_03850W_A, C7_03880C_A, C7_03990C_A, C7_04090C_A, C7_04140C_A, C7_04150W_A, C7_04160W_A, C7_04200C_A, SYF2, C7_04340C_A, CAC2, CAM1-1,
CAN1, CAN3, CAP1, CAS5, CAT8, CBF1, CCC1, CCC2, CCN1, CCW14, CDC14, CDC19, CDC34, CDC43, CDC45, CDC46, CDC54, CDC6, CDC60, CDH1, CDR1, CDR2, CDR3, CEF1, CEF3,
CEM1, CET1, CFL1, CFL4, CFL5, CGR1, CGT1, CHK1, CHR1, CHT3, CIC1, CKA2, CKB1, CKB2, CLG1, CLN3, CMK1, CM_00250W, CM_00340W, CNB1, CNH1, CNS1, CNT, COB, COI1,
COQ3, COX1, CPA1, CPA2, CPP1, CPY1, CRH12, CRK1, CRL1, CRZ1, CRZ2, CR_00010C_A, CR_00040C_A, NGS1, CR_00230W_A, CR_00270C_A, CR_00290W_A, CR_00340C_A, CR_00430C_A, CR_00460C_A, VHR1, CR_00660W_A, CR_00670C_A, CR_00710C_A, CR_00810W_A,
CR_00820C_A, CR_00830W_A, CR_00840C_A, CR_00890C_A, CR_01070W_A, CR_01260W_A, CR_01340W_A, CR_01380W_A, CR_01410C_A, CR_01420W_A, CR_01440C_A, CR_01510C_A, CR_01550C_A, CR_01560W_A, CR_01570W_A, CR_01600C_A, CR_01630C_A, ACU1, CR_01670W_A, PRP24, CR_01710W_A, CR_01780W_A, BIO4, CR_01950W_A, CR_02030C_A,
CR_02060W_A, CR_02420W_A, CR_02430C_A, CR_02440W_A, CR_02460W_A, CR_02470W_A, CR_02550C_A, CR_02590C_A, NUE1, CR_02610C_A, CR_02660C_A, CR_02670C_A, CR_02700W_A, CR_02780W_A, CR_02890C_A, ATG13, CR_02940C_A, CR_02970C_A, DOM34, CR_03080C_A, CR_03160W_A, CR_03180W_A, CR_03200C_A, CR_03230W_A, VHT1,
CR_03310C_A, CR_03340C_A, CR_03360W_A, CR_03430W_A, CR_03440W_A, CR_03480W_A, CR_03540W_A, CR_03580C_A, CR_03590C_A, CR_03660C_A, CR_03760W_A, CR_03840C_A, CR_03940W_A, CR_03950W_A, CR_03980W_A, CR_04110W_A, CR_04150W_A, CR_04160C_A, CR_04170W_A, CR_04220C_A, CR_04240C_A, RON1, CR_04270C_A, CR_04300W_A, CR_04310C_A,
